Integrated molecular characterisation of the MAPK pathways in human cancers reveals pharmacologically vulnerable mutations and gene dependencies
Integrated molecular characterisation of the MAPK pathways in human cancers reveals pharmacologically vulnerable mutations and gene dependencies. Musalula Sinkala, et al. Commun Biol. 2021;4:9. PMC7782843, F1

The nodes represent genes of the four MAPK pathway modules (the ERK1/2, p38, JNK and ERK5 pathways). The outline colours represent the classes of MAPK proteins that are encoded by particular genes, as shown on the left side of the figure. The abbreviations are as follows: GEFs guanosine exchange factors, GTPase Guanosine triphosphatase, MAPKKKK mitogen-activated protein kinase kinase kinase kinase, MAPKKK mitogen-activated protein kinase kinase kinase, MAPKK mitogen-activated protein kinase kinase, MAPK mitogen-activated protein kinase, DUSP dual-specificity phosphatase, Other; proteins other than those described above. Node colours represent the frequencies of gene mutations, and their increasing colour intensities denote higher percentages of tumours with mutations in genes encoding MAPK pathway proteins. In order clearly show the cancer-type mutations in the MAPK genes, we have presented the maximum gene alteration seen specific cancer types for each gene. This is because the mean gene mutation frequencies do not show how certain cancer types tend to have mutations in different MAPK genes. Additional, both the mean gene mutations across cancer types and the cancer-type maximum mutation rate in each specific MAPK pathway gene are given in Supplementary File in the sheet named “Specific MAPK Gene Mutations”. Edges indicate known types of interaction: red for inhibition, black arrows for activation, dotted lines for physical protein-protein interactions and green lines for interaction with scaffold proteins. To make the visualisation clearer, we have omitted some interactions between some network nodes. See Supplementary Fig. for the complete connectivity network of all the MAPK pathway proteins.

Automatic matches of the figure's words to Homo sapiens gene names (unchecked): SRC, TRAF2, SHC1, GRB2, RAC1, GCK, CDC42, KRAS, HRAS, RAF1, ARAF, BRAF, BAD, HSF1, BCL2, MYC, JUN, APP
